Transcriptional regulation of effector and memory CD8+ T cell fates
Transcriptional regulation of effector and memory CD8+ T cell fates. James E. D. Thaventhiran, et al. Curr Opin Immunol. ;25(3):321-328. PMC3766771, Figure 1

CD8+ T cell memory and effector differentiation are tightly regulated by opposite signals received from inflammatory cytokines and developmental modulators. CD8+ T cell memory is promoted by binding of WNT ligands to Frizzled/Low-density lipoprotein receptor related protein (LRP) 5/6 complexes and by interleukin-21 (IL-21) or other cytokines signaling through signal transducer and activator of transcription 3 (STAT3). Activation of these signaling pathways result in the expression of transcriptional regulators and molecules that favor self-renewal and memory formation, including STAT3, Eomesodermin (EOMES), B-cell CLL/lymphoma 6 (BCL6), Kruppel-like factor 2 (KLF2) and suppressor of cytokine signaling 3 (SOCS3). At the same time, these signaling pathways inhibit the expression of transcription regulators that promote CD8+ T cell effector differentiation and senescence, such as T-BET (encoded by T-box 21 (TBX21)), B-lymphocyte-induced maturation protein 1(BLIMP1, encoded by PR domain containing 1, with ZNF domain (PRDM1)) and inhibitor of DNA-binding 2 (ID2). Conversely, pro-inflammatory cytokines such as IL-2 and IL-12 drive CD8+ T cell differentiation by triggering STAT4 and STAT5 signaling as well as the phosphoinositide-3-kinase (PI3K)/AKT/ mammalian target of rapamycin (mTOR) pathway and the RAS/RAF/ mitogen-activated protein kinase (MAPK) pathway. These signaling pathways induce the expression of the pro-effector molecules T-BET, BLIMP1 and ID2, as well as the inhibition of pro-memory transcription modulators such as forkhead box O1 (FOXO1), BCL6 and ID3. Between these self-renewal and pro-differentiation pathways there is a considerable amount of cross-talk such that the net effect of each pathways is precisely balanced. APC, adenomatous polyposis coli; CK1α, casein kinase 1, alpha 1; GSK-3β, glycogen synthase 3β; TCF, T cell factor; JAK, janus kinase; SHP2, SH2 domain-containing protein tyrosine phosphatase-2; TSC, tuberous sclerosis; eIF4E, eukaryotic translation initiation factor 4E; p70S6K, p70 ribosomal protein S6 kinase 1; TYK2, tyrosine kinase2; AP1, activator protein 1. (d), direct regulation; (i) indirect regulation.

Possible Homo sapiens genes, matched automatically to the figure's text: IL21R, STAT3, STAT4, TSC2, TSC1, MTOR, ELL, EOMES, KLF2, FOXO1, PROM1, SOCS3, TCF7
